Organism: Rhizobium etli (strain ATCC 51251 / DSM 11541 / JCM 21823 / NBRC 15573 / CFN 42)

Member: Phosphomethylpyrimidine synthase, gene thiC (RHE_PB00082), UniProt Q2K206, EC 4.1.99.17
  5-amino-1-(5-phospho-beta-D-ribosyl)imidazole + S-adenosyl-L-methionine = 4-amino-2-methyl-5-(phosphooxymethyl)pyrimidine + CO + 5'-deoxyadenosine + formate + L-methionine + 3 H(+) [RHEA:24840]
  Cofactors: [4Fe-4S] cluster
  Function: Catalyzes the synthesis of the hydroxymethylpyrimidine phosphate (HMP-P) moiety of thiamine from aminoimidazole ribotide (AIR) in a radical S-adenosyl-L-methionine (SAM)-dependent reaction.
  Evidence for the pathway: by sequence model
Member: Thiazole synthase, gene thiG (RHE_PB00080), UniProt O34293, EC 2.8.1.10
  [ThiS sulfur-carrier protein]-C-terminal-Gly-aminoethanethioate + 2-iminoacetate + 1-deoxy-D-xylulose 5-phosphate = [ThiS sulfur-carrier protein]-C-terminal Gly-Gly + 2-[(2R,5Z)-2-carboxy-4-methylthiazol-5(2H)-ylidene]ethyl phosphate + 2 H2O + H(+) [RHEA:26297]
  Location: Cytoplasm
  Evidence for the pathway: by sequence model
Member: Putative thiamine biosynthesis oxidoreductase ThiO, gene thiO (RHE_PB00081), UniProt O34292
  Function: May have amino acid oxidase activity in the biosynthesis of thiazole when cysteine gives its thiol group to be inserted into the thiazole molecule and the rest of the molecule is deaminated to give pyruvic acid and ammonia.

Sub-pathway: 4-methyl-5-(2-phosphoethyl)-thiazole from 5-(2-hydroxyethyl)-4-methylthiazole
Step 1 of 1: Hydroxyethylthiazole kinase, gene thiM (RHE_PE00337), UniProt Q2K0X8, EC 2.7.1.50
  5-(2-hydroxyethyl)-4-methylthiazole + ATP = 4-methyl-5-(2-phosphooxyethyl)-thiazole + ADP + H(+) [RHEA:24212]
  Cofactors: Mg(2+)
  Function: Catalyzes the phosphorylation of the hydroxyl group of 4-methyl-5-beta-hydroxyethylthiazole (THZ).
  Evidence for the pathway: by sequence model

Sub-pathway: thiamine phosphate from 4-amino-2-methyl-5-diphosphomethylpyrimidine and 4-methyl-5-(2-phosphoethyl)-thiazole
Step 1 of 1: Thiamine-phosphate synthase, gene thiE (RHE_PB00079), UniProt O34294, EC 2.5.1.3
  2-[(2R,5Z)-2-carboxy-4-methylthiazol-5(2H)-ylidene]ethyl phosphate + 4-amino-2-methyl-5-(diphosphooxymethyl)pyrimidine + 2 H(+) = thiamine phosphate + CO2 + diphosphate [RHEA:47844]
  2-(2-carboxy-4-methylthiazol-5-yl)ethyl phosphate + 4-amino-2-methyl-5-(diphosphooxymethyl)pyrimidine + 2 H(+) = thiamine phosphate + CO2 + diphosphate [RHEA:47848]
  4-methyl-5-(2-phosphooxyethyl)-thiazole + 4-amino-2-methyl-5-(diphosphooxymethyl)pyrimidine + H(+) = thiamine phosphate + diphosphate [RHEA:22328]
  Cofactors: Mg(2+)
  Function: Condenses 4-methyl-5-(beta-hydroxyethyl)thiazole monophosphate (THZ-P) and 2-methyl-4-amino-5-hydroxymethyl pyrimidine pyrophosphate (HMP-PP) to form thiamine monophosphate (TMP).
  Evidence for the pathway: by sequence model

Pathway: thiamine diphosphate biosynthesis (cofactor biosynthesis) in Rhizobium etli (strain ATCC 51251 / DSM 11541 / JCM 21823 / NBRC 15573 / CFN 42).
